pRL90265 - Rhizobiales
Rhizobiales, RegPrecise 3

Biological process: Sugar utilization
Regulator family: LacI
Regulator type: Transcription factor
Genomes: Rhizobium leguminosarum bv. viciae 3841 (7 genes); Sinorhizobium meliloti 1021 (10 genes); Rhizobium etli CFN 42 (7 genes)
Most common sites: TTTTGCACACGTGCTCAATT, AACTGAACACGTGTGCGTAT, GATTGCTCACGTGTGCATTT, AAATGCACACGTGAGCAATC, ATACGCACACGTGTTCAGTT, CGATGAACACGTGTGCAATA

Regulated gene orthologs, most conserved first:
- pRL90265 (Transcriptional regulator, LacI family): 3 of 3 genomes (pRL90265, SMb20154, RHE_PB00134)
- PF00459 (Inositol monophosphatase): 3 of 3 genomes (pRL90264, SMb20159, RHE_PB00133)
- pRL90270 (putative sugar ABC transporter, substrate-binding protein): 2 of 3 genomes (pRL90270, RHE_PB00139)
- pRL90269 (ABC transporter, membrane spanning protein (sugar)): 2 of 3 genomes (pRL90269, RHE_PB00138)
- pRL90268 (ABC transporter, membrane spanning protein (sugars)): 2 of 3 genomes (pRL90268, RHE_PB00137)
- pRL90267 (ABC transporter, nucleotide binding/ATPase protein (sugar)): 2 of 3 genomes (pRL90267, RHE_PB00136)
- COG0584 (Glycerophosphoryl diester phosphodiesterase (EC 3.1.4.46)): 2 of 3 genomes (pRL90266, RHE_PB00135)
- SMb20155 (putative ABC transporter permease protein): 1 of 3 genomes (SMb20155)
- SMb20156 (putative ABC transporter ATP-binding protein): 1 of 3 genomes (SMb20156)
- SMb20158 (hypothetical ABC transporter periplasmic solute-binding protein): 1 of 3 genomes (SMb20157)
- SSF52799 (Protein tyrosine phosphatase superfamily): 1 of 3 genomes (SMb20151)
- PF00149 (Metallo-dependent phosphatase): 1 of 3 genomes (SMb20152)
- COG1283 (Sodium-dependent phosphate transporter): 1 of 3 genomes (SMb20153)
